Organism: Bos taurus
Type: enzyme
General function: Amino acid transport and metabolism
Specific function: Functions as a sodium-dependent amino acid transporter which countertransport protons. Mediates the saturable, pH-sensitive, and electrogenic cotransport of several neutral amino acids including glycine, asparagine, alanine, serine, glutamine and histidine with sodium (By similarity).

Associated metabolites:
Glycine; L-Alanine; L-Asparagine; L-Histidine; Sodium; L-Glutamine

Protein: Sodium-coupled neutral amino acid transporter 5 (gene SLC38A5, UniProt Q5E9S9, BMDBP02092)